Possible Homo sapiens genes, matched automatically to the figure's text: TRAF6, GSK3A, GSK3B, TLR8

Caption: TLR7/8 signalling mechanisms affect ATP production in X-sperm and Y-sperm of goat, respectively. In Y-sperm, mitochondrial and glycolytic ATP production occur regardless of the presence of R848. Thus, Y-sperm showed normal high-speed motility. In X-sperm, the activation of TLR7/8 localised in the sperm tail via phosphorylated NFκB and GSK3α/β, and via a PI3K/AKT-independent mechanism. Then suppressed the activity of hexokinase. As a result, ATP production in X-sperm was decreased under R848 condition. Thus, only X-sperm showed low-speed motility under R848 condition
Paper: TLR7/8 signalling affects X-sperm motility via the GSK3 α/β-hexokinase pathway for the efficient production of sexed dairy goat embryos. Fa Ren, et al. J Anim Sci Biotechnol. 2021;12:89. PMC8330071, F8
Pathway figure: TLR7/8 signalling affects X-sperm motility via the GSK3 A/Beta-hexokinase pathway for the efficient production of sexed dairy goat embryos
